PSENEN (presenilin enhancer 2 homolog (C. elegans))
Signalling relations curated in SPIKE. Organism: Homo sapiens.

Member of: Gama-secretase (complex); gamma-secretase complex (complex)
Interacts with: TEX11 (Y2H) [PMID 17145710]; NCSTN (Y2H) [PMID 17145710, 18201567]; APH1A (IP) [PMID 16189514]; PSEN1 (IP) [PMID 16189514]; TMED10 (Y2H) [PMID 16641999, 17145710]; PSEN2 (IP) [PMID 16189514]